Pathway: 1-deoxy-D-xylulose 5-phosphate biosynthesis
Organism: Malacoplasma penetrans (strain HF-2) (Mycoplasma penetrans)

Class: Metabolic intermediate biosynthesis

Sub-pathway: 1-deoxy-D-xylulose 5-phosphate from D-glyceraldehyde 3-phosphate and pyruvate
Step 1 of 1: 1-deoxy-D-xylulose-5-phosphate synthase, gene dxs (MYPE730), UniProt Q8EWX7, EC 2.2.1.7
  D-glyceraldehyde 3-phosphate + pyruvate + H(+) = 1-deoxy-D-xylulose 5-phosphate + CO2 [RHEA:12605]
  Cofactors: Mg(2+), thiamine diphosphate
  Function: Catalyzes the acyloin condensation reaction between C atoms 2 and 3 of pyruvate and glyceraldehyde 3-phosphate to yield 1-deoxy-D-xylulose-5-phosphate (DXP).
  Evidence for the pathway: by sequence model
